# PLAGL1 (PLAG1 like zinc finger 1)

Organism: Homo sapiens
Source: CollecTRI2
Regulator class: DNA-binding transcription factor
Content: signed links from curated resources and from text mining of abstracts (ExTRI2); counts in brackets are statements of an increase or a decrease

Activated targets (23):
- ABCC6 (ATP binding cassette subfamily C member 6): ExTRI2, HTRI, TRRUST, SIGNOR, DoRothEA_A (5 up, 0 down); PMID 18850323
- ADCYAP1 (adenylate cyclase activating polypeptide 1): ExTRI2; PMID 9795221
- ADCYAP1R1 (ADCYAP receptor type I): ExTRI2 (3 up, 0 down); PMID 10366751, 26424889, 19346254
- APAF1 (apoptotic peptidase activating factor 1): ExTRI2 (2 up, 0 down); PMID 11896574
- CCND1 (cyclin D1): ExTRI2 (5 up, 0 down); PMID 26094054
- CDKN1A (cyclin dependent kinase inhibitor 1A): ExTRI2, GEREDB, NTNU Curated (11 up, 0 down); PMID 18644983, 18663001, 22001409, 17109628, 22227369, 21864583, 18299245, 9184226
- CDKN1B (cyclin dependent kinase inhibitor 1B): ExTRI2; PMID 27605455
- CDKN1C (cyclin dependent kinase inhibitor 1C): ExTRI2, GEREDB (3 up, 1 down); PMID 15888726, 17084362, 26610203, 24396065, 24513574
- DCTN6 (dynactin subunit 6): ExTRI2 (2 up, 0 down); PMID 26610203, 27605455
- FOS (Fos proto-oncogene, AP-1 transcription factor subunit): ExTRI2; PMID 21864583
- HCRT (hypocretin neuropeptide precursor): ExTRI2 (2 up, 0 down); PMID 30896835
- IGF2 (insulin like growth factor 2): ExTRI2; PMID 17084362, 24513574, 34355256, 24993786
- IL11 (interleukin 11): ExTRI2; PMID 30197757
- IVL (involucrin): ExTRI2; PMID 16179495
- LDHA (lactate dehydrogenase A): ExTRI2; PMID 11498794
- MYH6 (myosin heavy chain 6): ExTRI2; PMID 20167925
- NPPA (natriuretic peptide A): ExTRI2; PMID 20167925
- NPPB (natriuretic peptide B): ExTRI2; PMID 20167925
- SLC2A4 (solute carrier family 2 member 4): ExTRI2 (3 up, 0 down); PMID 20363751, 26455966
- SOCS3 (suppressor of cytokine signaling 3): ExTRI2 (2 up, 0 down); PMID 26322169, 23630160
- TCF4 (transcription factor 4): ExTRI2 (2 up, 0 down); PMID 24396065
- TNNT2 (troponin T2, cardiac type): ExTRI2; PMID 36751888
- TP53 (tumor protein p53): ExTRI2, GEREDB (6 up, 0 down); PMID 11360197, 18644983, 32678267, 11896574

Repressed targets (5):
- RASGRF1 (Ras protein specific guanine nucleotide releasing factor 1): ExTRI2 (0 up, 2 down); PMID 22547676, 26322169
- DUSP2 (dual specificity phosphatase 2): ExTRI2; PMID 26322169
- SORD (sorbitol dehydrogenase): ExTRI2, NTNU Curated (0 up, 5 down); PMID 19423711
- DAXX (death domain associated protein): ExTRI2 (2 up, 1 down); PMID 22106414
- SDHB (succinate dehydrogenase complex iron sulfur subunit B): TRRUST; PMID 19423711

Targets with no sign in the literature, given a positive sign by the database's default rules (21):
- TGFB1 (transforming growth factor beta 1): ExTRI2; PMID 35083765
- GNAS (GNAS complex locus): ExTRI2; PMID 27075368
- KAT2B (lysine acetyltransferase 2B): ExTRI2; PMID 18663001
- CDKN2A (cyclin dependent kinase inhibitor 2A): HTRI; PMID 19340300
- EP300 (EP300 lysine acetyltransferase): ExTRI2; PMID 16809786
- PPARG (peroxisome proliferator activated receptor gamma): ExTRI2; PMID 36200916
- AIP (AHR interacting HSP90 co-chaperone): ExTRI2; PMID 22659247
- IL2 (interleukin 2): ExTRI2; PMID 24705559
- ZIM2 (zinc finger imprinted 2): ExTRI2; PMID 27075368
- GPR39 (G protein-coupled receptor 39): ExTRI2; PMID 29079520
- DLK1 (delta like non-canonical Notch ligand 1): ExTRI2; PMID 17084362, 24705559
- KCNQ1OT1 (KCNQ1 opposite strand/antisense transcript 1): ExTRI2; PMID 15888726, 27178226, 27075368
- RET (ret proto-oncogene): ExTRI2; PMID 9164753
- ACAN (aggrecan): ExTRI2; PMID 19389355
- MEST (mesoderm specific transcript): ExTRI2; PMID 27075368
- COL6A2 (collagen type VI alpha 2 chain): ExTRI2; PMID 35083765
- H19 (H19 imprinted maternally expressed transcript): ExTRI2; PMID 17084362, 34355256, 24993786
- GRB10 (growth factor receptor bound protein 10): ExTRI2; PMID 27075368
- HYMAI (hydatidiform mole associated and imprinted): ExTRI2; PMID 10936046
- GNAS-AS1 (GNAS antisense RNA 1): ExTRI2; PMID 27075368
- PEG3 (paternally expressed 3): ExTRI2; PMID 27075368
